Data on one enzyme class from the literature (BRENDA) (part 3 of 3)

Kim, T.S.; Heinlein, C.; Hackman, R.C.; Nelson, P.S. Phenotypic analysis of mice lacking the Tmprss2-encoded protease (2006), Mol. Cell. Biol., 26, 965-975 .
Organisms: Mus musculus
Function: physiological function (compared to wild-type littermates, Tmprss2-/- mice develop normally, survive to adulthood with no differences in protein levels of prostatic secretions, and exhibit no discernible abnormalities in organ histology or function. Loss of TMPRSS2 activity does not influence fertility, reduce survival, result in prostate hyperplasia or carcinoma, or alter prostatic luminal epithelial cell regrowth following castration and androgen replacement)

Sun, C.; Dobi, A.; Mohamed, A.; Li, H.; Thangapazham, R.L.; Furusato, B.; Shaheduzzaman, S.; Tan, S.H.; Vaidyanathan, G.; Whitman, E.; Hawksworth, D.J.; Chen, Y.; Nau, M.; Patel, V.; Vahey, M.; Gutkind, J.S.; Sreenath, T.; Petrovics, G.; Sesterhenn, I.A.; McLeod, D.G.; Srivastava, S. TMPRSS2-ERG fusion, a common genomic alteration in prostate cancer activates C-MYC and abrogates prostate epithelial differentiation (2008), Oncogene, 27, 5348-5353 .
Organisms: Homo sapiens
Function: physiological function (prostate cancer cells show a high prevalence of TMPRSS2-ERG rearrangements which leads to androgenic induction of the ETS-related gene (ERG) expression. ERG knockdown in TMPRSS2-ERG expressing CaP cells induces striking morphological changes and inhibits cell growth. ERG mediates activation of C-MYC oncogene and the repression of prostate epithelial differentiation genes PSA and SLC45A3/prostein)

Zmora, P.; Moldenhauer, A.S.; Hofmann-Winkler, H.; Poehlmann, S. TMPRSS2 isoform 1 activates respiratory viruses and is expressed in viral target cells (2015), PLoS ONE, 10, e0138380 .
Organisms: Homo sapiens
Substrates and products: hemagglutinin precursor HA0 + H2O -> ?; MERS coronavirus spike protein + H2O -> ?; SARS coronavirus spike protein + H2O -> ?
Inhibitors (-): camostat mesylate
Function: physiological function (TMPRSS2 isoform 1 colocalizes with influenza A virus hemagglutinin and cleaves and activates hemagglutinin. Isoform 1 activates the SARS-CoV spike protein for cathepsin L-independent entry into target cells)
Source tissue: kidney (robust expression of isoform 1); liver (robust expression of isoform 1); lung (the mRNA encoding a TMPRSS2 isoform with an extended N-terminal cytoplasmic domain (isoform 1) is expressed in lung-derived cell lines and tissues); no expression of isoform 1 in heart and brain; muscle (reduced expression of isoform 1); pancreas (robust expression of isoform 1); placenta (reduced expression of isoform 1)
Post-translational modification: proteolytic modification (enzyme is autocatalytically activitated)
Subunits: x * 57700, isoform 1, and x * 53900, isoform 2, calculated from sequence

Reinke, L.M.; Spiegel, M.; Plegge, T.; Hartleib, A.; Nehlmeier, I.; Gierer, S.; Hoffmann, M.; Hofmann-Winkler, H.; Winkler, M.; Poehlmann, S. Different residues in the SARS-CoV spike protein determine cleavage and activation by the host cell protease TMPRSS2 (2017), PLoS ONE, 12, e0179177 .
Organisms: Homo sapiens
Substrates and products: residue R667 of SARS spike protein, a trypsin cleavage site, is also required for S protein cleavage by TMPRSS2. TMPRSS2 and trypsin proteases cleave different SARS S glycoforms. R667 is required for SARS S cleavage by TMPRSS2, but is dispensable for TMPRSS2-mediated S protein activation. Residue R797, reported to be required for SARS S activation by trypsin, is dispensable for S protein cleavage but required for S protein activation by TMPRSS2; SARS coronavirus spike protein + H2O -> ?
Cloning: expression in HEK-293T cell and COS-7 cell

Bertram, S.; Heurich, A.; Lavender, H.; Gierer, S.; Danisch, S.; Perin, P.; Lucas, J.M.; Nelson, P.S.; Poehlmann, S.; Soilleux, E.J. Influenza and SARS-coronavirus activating proteases TMPRSS2 and HAT are expressed at multiple sites in human respiratory and gastrointestinal tracts (2012), PLoS ONE, 7, e35876 .
Organisms: Homo sapiens, Mus musculus, Sus scrofa
Substrates and products: hemagglutinin precursor HA0 + H2O -> hemagglutinin HA1 + ? [Sus scrofa, Homo sapiens, Mus musculus]; SARS coronavirus spike protein + H2O -> ? [Sus scrofa, Homo sapiens, Mus musculus]
Function: physiological function (both proteases HAT and TMPRSS2 are coexpressed with 2,6-linked sialic acids, the major receptor determinant of human influenza viruses, throughout the human respiratory tract. Coexpression of ACE2 and TMPRSS2 is frequently found in the upper and lower aerodigestive tract, with the exception of the vocal folds, epiglottis and trachea. Activation of influenza virus is conserved between human, avian and porcine TMPRSS2) [Sus scrofa, Homo sapiens]
Source tissue: epithelial cell (TMPRSS2 is expressed by epithelial cells at all sites examined in the aerodigestive tracts as well as by many endothelial cells) [Homo sapiens]; leukocyte (including alveolar macrophages) [Homo sapiens]; myocyte (of blood vessels) [Homo sapiens]; pneumocyte [Homo sapiens]; smooth muscle [Homo sapiens]
Cloning: expression in HEK-293T cell [Sus scrofa, Homo sapiens, Mus musculus]

Kleine-Weber, H.; Elzayat, M.T.; Hoffmann, M.; Poehlmann, S. Functional analysis of potential cleavage sites in the MERS-coronavirus spike protein (2018), Sci. Rep., 8, 16597 .
Organisms: Homo sapiens
Substrates and products: MERS coronavirus S-protein + H2O -> ?
Function: physiological function (pre-cleavage of the S-protein substrate at the S1/S2 motif (RSVR) is important although not essential for subsequent MERS-S activation by TMPRSS2. The S2' site (RSAR) is required for robust viral entry into all cell lines tested and the integrity of one of the two arginines is sufficient for efficient entry. Cleavage at S2' is carried out by proteases recognizing a single arginine, most likely TMPRSS2 and cathepsin L. Mutation of the proposed cathepsin L site does not impact viral entry and double mutation of S1/S2 and S2' site is compatible with cathepsin L- but not TMPRSS2-dependent host cell entry)

Boettcher, E.; Freuer, C.; Steinmetzer, T.; Klenk, H.D.; Garten, W. MDCK cells that express proteases TMPRSS2 and HAT provide a cell system to propagate influenza viruses in the absence of trypsin and to study cleavage of HA and its inhibition (2009), Vaccine, 27, 6324-6329 .
Organisms: Homo sapiens
Function: physiological function (MDCK cells with inducible expression of either TMPRSS2 or protease HAT support growth of human and avian influenza viruses of different subtypes in the absence of exogenous trypsin. Multicycle viral replication in both cell lines is markedly suppressed in the presence of serine protease inhibitors)
Cloning: expression in MDCK cell
Application: medicine (MDCK cells with inducible expression of either TMPRSS2 or protease HAT cells support growth of human and avian influenza viruses of different subtypes in the absence of exogenous trypsin. Multicycle viral replication in both cell lines is markedly suppressed in the presence of serine protease inhibitors)

Shirato, K.; Kawase, M.; Matsuyama, S Wild-type human coronaviruses prefer cell-surface TMPRSS2 to endosomal cathepsins for cell entry (2018), Virology, 517, 9-15 .
Organisms: Homo sapiens
Application: medicine (clinical isolates of coronaviruses HCoV-OC43 and -HKU1 prefer the cell-surface protease TMRRSS2 over endosomal cathepsins for host cell entry. Virus adaptation in cultured cells after isolation alters the route of cell entry and such modified isolates might not reflect the HCoVs of the natural world)

Mettelman, R.C.; OBrien, A.; Whittaker, G.R.; Baker, S.C. Generating and evaluating type I interferon receptor-deficient and feline TMPRSS2-expressing cells for propagating serotype I feline infectious peritonitis virus (2019), Virology, 537, 226-236 .
Organisms: Felis catus
Function: physiological function (replication of serotype I feline infectious peritonitis virus is enhanced by ectopic expression of host serine protease, TMPRSS2)
Source tissue: AK-D cell; Fcwf-4 cell

Bilinska, K.; Jakubowska, P.; Von Bartheld, C.S.; Butowt, R. Expression of the SARS-CoV-2 entry proteins, ACE2 and TMPRSS2, in cells of the olfactory epithelium identification of cell types and trends with age (2020), ACS Chem. Neurosci., 11, 1555-1562 .
Organisms: Mus musculus
Expression: up-regulated (TMPRSS2 expression increases with old age)
Source tissue: olfactory epithelium (expressed in sustentacular cells of the olfactory epithelium but not, or much less, in most olfactory receptor neurons); supporting cell (expressed in sustentacular cells of the olfactory epithelium but not, or much less, in most olfactory receptor neurons)

Kawasumi, T.; Takeno, S.; Ishino, T.; Ueda, T.; Hamamoto, T.; Takemoto, K.; Horibe, Y.; Takashi, O. Co-expression and localization of angiotensin-converting enzyme-2 (ACE2) and the transmembrane serine protease 2 (TMPRSS2) in paranasal ciliated epithelium of patients with chronic rhinosinusitis (2022), Am. J. Rhinol. Allergy, 36, 313-322 .
Organisms: Homo sapiens
Function: metabolism (angiotensin-converting enzyme-2 (ACE2) and the transmembrane serine protease 2 (TMPRSS2) seem to be positively related to IFN-gamma and TNF-alpha production in chronic rhinosinusitis patient. ACE2 and TMPRSS2 are co-expressed in the ciliated epithelium of their paranasal mucosa, implicating the paranasal epithelium as a portal for initial infection and transmission)
Expression: down-regulated (ECRS patients with type 2 inflammation show decreased ACE2 and TMPRSS2 expressions in their sinus mucosa)
Source tissue: paranasal ciliated epithelium (angiotensin-converting enzyme-2 (ACE2) and the transmembrane serine protease 2 (TMPRSS2) are co-expressed in the ciliated epithelium of patients with eosinophilic chronic rhinosinusitis)

Afar, D.E.; Vivanco, I.; Hubert, R.S.; Kuo, J.; Chen, E.; Saffran, D.C.; Raitano, A.B.; Jakobovits, A. Catalytic cleavage of the androgen-regulated TMPRSS2 protease results in its secretion by prostate and prostate cancer epithelia (2001), Cancer Res., 61, 1686-1692 .
Organisms: Homo sapiens
Function: drug target (TMPRSS2 is a secreted protease that is highly expressed in prostate and prostate cancer, making it a potential target for cancer therapy and diagnosis)
Expression: down-regulated (down-regulated in androgen-independent prostate cancer xenograft tissue derived from a bone metastasis)
Localisation: localized to granular structures within the cell
Source tissue: colon; pancreas; prostate gland (highest expression of TMPRSS2 at the apical side of prostate and prostate cancer secretory epithelia and within the lumen of the glands)
Post-translational modification: proteolytic modification (TMPRSS2-encoded serine protease is expressed as a 70000 MW full-length form and a cleaved 32000 MW protease domain. The proteolytic cleavage is dependent on catalytic activity, suggesting that it occurs as a result of autocleavage. The cleavage site is at Arg255)
Variants: R255Q (mutation results in a loss of autoproteolytic cleavage. The mutant enzyme appeared as a single protein species with an apparent molecular weight of 70000, the cleaved 32000 MW protease domain is not detected); S441A (mutation results in a loss of autoproteolytic cleavage. The mutant enzyme appeared as a single protein species with an apparent molecular weight of 70000, the cleaved 32000 MW protease domain is not detected)
Molecular weight: 32000 Da (TMPRSS2-encoded serine protease is expressed as a 70000 MW full-length form and a cleaved 32000 MW protease domain); 70000 Da (TMPRSS2-encoded serine protease is expressed as a 70000 MW full-length form and a cleaved 32000 MW protease domain)
Cloning: expressed in 293T cells by transient transfection

Yu, Y.; Herrmann, A.; Thonn, V.; Cordsmeier, A.; Neurath, M.; Ensser, A.; Becker, C. SMYD2 inhibition downregulates TMPRSS2 and decreases SARS-CoV-2 infection in human intestinal and airway epithelial cells (2022), Cells, 11, 1262 .
Organisms: Homo sapiens
Function: physiological function (SARS-CoV-2 uses TMPRSS2 for priming its spike protein to infect target cells. SMYD2 inhibition downregulates TMPRSS2 and blocks viral replication)
Expression: down-regulated (deficiency or pharmacological inhibition of the cellular lysine-methyltransferase SMYD2 decreases TMPRSS2 expression on both mRNA and protein levels)

Rajput, S.K.; Logsdon, D.M.; Kile, B.; Engelhorn, H.J.; Goheen, B.; Khan, S.; Swain, J.; McCormick, S.; Schoolcraft, W.B.; Yuan, Y.; Krisher, R.L. Human eggs, zygotes, and embryos express the receptor angiotensin 1-converting enzyme 2 and transmembrane serine protease 2 protein necessary for severe acute respiratory syndrome coronavirus 2 infection (2021), F S Sci., 2, 33-42 .
Organisms: Homo sapiens
Function: physiological function (the coexpression of ACE2 and TMPRSS2 proteins in the MII oocytes, zygotes, and BLs demonstrates that these gametes and embryos have the cellular machinery required and, thus, are potentially susceptible to SARS-CoV-2 infection if exposed to the virus)
Source tissue: blastocyst (mRNA and protein is present); granulosa cell (TMPRSS2 protein is present, TMPRSS2 mRNA is not present); oocyte (TMPRSS2 protein is present, TMPRSS2 mRNA is not present); ovarian cumulus cell (TMPRSS2 protein is present, TMPRSS2 mRNA is not present)

Jacquinet, E.; Rao, N.V.; Rao, G.V.; Hoidal, J.R. Cloning, genomic organization, chromosomal assignment and expression of a novel mosaic serine proteinase epitheliasin (2000), FEBS Lett., 468, 93-100 .
Organisms: Mus musculus
Localisation: membrane
Source tissue: renal tubule epithelium (expressed primarily in the apical surfaces of renal tubular and airway epithelial cells); respiratory epithelium (expressed primarily in the apical surfaces of renal tubular and airway epithelial cells)
Molecular weight: 53529 Da (calculated from sequence)

Sure, F.; Bertog, M.; Afonso, S.; Diakov, A.; Rinke, R.; Madej, M.G.; Wittmann, S.; Gramberg, T.; Korbmacher, C.; Ilyaskin, A.V. Transmembrane serine protease 2 (TMPRSS2) proteolytically activates the epithelial sodium channel (ENaC) by cleaving the channels gamma-subunit (2022), J. Biol. Chem., 298, 102004 .
Organisms: Homo sapiens
Natural substrates and products: gamma-subunit of epithelial sodium channel + H2O -> ? (proteolytically activates the epithelial sodium channel (ENaC) by cleaving the gamma-subunit of the channel)
Function: malfunction (TMPRSS2 knockdown in cultured human airway epithelial cells (H441) reduces baseline proteolytic activation of endogenously expressed epithelial sodium channel (ENaC)); physiological function (TMPRSS2 is likely to contribute to proteolytic epithelial sodium channel (ENaC) activation in epithelial tissues in vivo)

Schuler, B.A.; Habermann, A.C.; Plosa, E.J.; Taylor, C.J.; Jetter, C.; Negretti, N.M.; Kapp, M.E.; Benjamin, J.T.; Gulleman, P.; Nichols, D.S.; Braunstein, L.Z.; Hackett, A.; Koval, M.; Guttentag, S.H.; Blackwell, T.S.; Webber, S.A.; Banovich, N.E.; Banovich, N.E.; Banovich, N.E.; Kropski, J.A.; Sucre, J.M. Age-determined expression of priming protease TMPRSS2 and localization of SARS-CoV-2 in lung epithelium (2021), J. Clin. Invest., 131, e140766 .
Organisms: Homo sapiens, Mus musculus
Function: physiological function (TMPRSS2 is the canonical protease mediating cellular entry for coronaviruses, including SARS-CoV-2) [Mus musculus]
Expression: up-regulated (TMPRSS2 expression is increased during alveolarization into adulthood) [Mus musculus, Homo sapiens]
Source tissue: alveolar epithelial cell line (expression is highest in ciliated cells and type I alveolar epithelial cells (AT1)) [Homo sapiens]

Ohnishi, T.; Nakamura, T.; Shima, K.; Noguchi, K.; Chiba, N.; Matsuguchi, T. Periodontitis promotes the expression of gingival transmembrane serine protease 2 (TMPRSS2), a priming protease for severe acute respiratory syndrome coronavirus 2 (SARS-CoV-2) (2022), J. Oral Biosci., 64, 229-236 .
Organisms: Homo sapiens
Function: physiological function (the enzyme is responsible for priming the SARS-CoV-2 spike protein)
Expression: up-regulated (periodontitis increases TMPRSS2 expression in the cell membrane of gingival keratinocytes)
Localisation: plasma membrane
Source tissue: keratinocyte (periodontitis increases TMPRSS2 expression in the cell membrane of gingival keratinocytes)

Enzyme: EC 3.4.21.122: transmembrane protease serine 2.
Kim 2006, Protein: Tmprss2 (Q9JIQ8)
Sun 2008, Protein: TMPRSS2 (O15393)
Zmora 2015, Protein: TMPRSS2 (O15393) (isoform 1)
Reinke 2017, Protein: TMPRSS2 (O15393)
Bertram 2012, Protein: TMPRSS2 (O15393) [Homo sapiens]; Tmprss2 (Q9JIQ8) [Mus musculus]
Kleine-Weber 2018, Protein: TMPRSS2 (O15393)
Boettcher 2009, Protein: TMPRSS2 (O15393)
Shirato 2018, Protein: TMPRSS2 (O15393)
Mettelman 2019, Protein: M3W8X2
Mettelman 2019, Names used: TMPRSS2
Kawasumi 2022, Protein: TMPRSS2 (O15393)
Kawasumi 2022, Names used: TMPRSS2; transmembrane serine protease 2
Afar 2001, Protein: TMPRSS2 (O15393)
Afar 2001, Names used: TMPRSS2
Yu 2022, Protein: TMPRSS2 (O15393)
Yu 2022, Names used: TMPRSS2
Rajput 2021, Protein: TMPRSS2 (C9JKZ3)
Rajput 2021, Names used: TMPRSS2
Jacquinet 2000, Protein: Tmprss2 (Q9JIQ8)
Jacquinet 2000, Names used: epitheliasin
Sure 2022, Protein: TMPRSS2 (C9JKZ3)
Sure 2022, Names used: TMPRSS2
Schuler 2021, Protein: TMPRSS2 (C9JKZ3) [Homo sapiens]
Schuler 2021, Names used: TMPRSS2 [Mus musculus, Homo sapiens]
Ohnishi 2022, Protein: TMPRSS2 (C9JKZ3)
Ohnishi 2022, Names used: TMPRSS2